Myocardial Reperfusion Injury
Organism: Homo sapiens
Source: DisGeNet, disease

Members (36):
- ADIPOQ, ADRB1, AGT, ALB, ATP2A2, BAX, CASP1, CASP12, CASP3, CASP7, CASP8, CASP9, CAT, CCL2, CYBB, DIABLO, EDN1, EPHX2, GJA1, HIF1A, HMGB1, ICAM1, KNG1, NOS2, NOS3, PLN, PPARA, PTEN, SELP, SIRT1, SLC8A1, SORD, TFRC, VDAC1, VEGFA, XIAP